Organism: Francisella tularensis subsp. tularensis (strain SCHU S4 / Schu 4)

Sub-pathway: chorismate from D-erythrose 4-phosphate and phosphoenolpyruvate
Step 2 of 7: 3-dehydroquinate synthase, gene aroB (FTT_1154c), UniProt Q5NFS1, EC 4.2.3.4
  7-phospho-2-dehydro-3-deoxy-D-arabino-heptonate = 3-dehydroquinate + phosphate [RHEA:21968]
  Cofactors: Co(2+), Zn(2+), NAD(+)
  Location: Cytoplasm
  Function: Catalyzes the conversion of 3-deoxy-D-arabino-heptulosonate 7-phosphate (DAHP) to dehydroquinate (DHQ).
  Evidence for the pathway: by sequence model
Step 3 of 7: 3-dehydroquinate dehydratase, gene aroQ (FTT_0471), UniProt Q5NHI3, EC 4.2.1.10
  3-dehydroquinate = 3-dehydroshikimate + H2O [RHEA:21096]
  Function: Catalyzes a trans-dehydration via an enolate intermediate.
  Evidence for the pathway: by sequence model
Step 5 of 7: Shikimate kinase, gene aroK (FTT_1155c), UniProt Q5NFS0, EC 2.7.1.71
  shikimate + ATP = 3-phosphoshikimate + ADP + H(+) [RHEA:13121]
  Cofactors: Mg(2+)
  Location: Cytoplasm
  Function: Catalyzes the specific phosphorylation of the 3-hydroxyl group of shikimic acid using ATP as a cosubstrate.
  Evidence for the pathway: by sequence model
Step 7 of 7: Chorismate synthase, gene aroC (FTT_0876c), UniProt Q5NGG6, EC 4.2.3.5
  5-O-(1-carboxyvinyl)-3-phosphoshikimate = chorismate + phosphate [RHEA:21020]
  Cofactors: FMNH2
  Function: Catalyzes the anti-1,4-elimination of the C-3 phosphate and the C-6 proR hydrogen from 5-enolpyruvylshikimate-3-phosphate (EPSP) to yield chorismate, which is the branch point compound that serves as the starting substrate for the three terminal pathways of aromatic amino acid biosynthesis. This reaction introduces a second double bond into the aromatic ring system.
  Evidence for the pathway: by sequence model

Pathway: chorismate biosynthesis (metabolic intermediate biosynthesis) in Francisella tularensis subsp. tularensis (strain SCHU S4 / Schu 4).
